Duplicated copy of id2b is an unusual sex-determining candidate gene on the Y chromosome of arapaima (Arapaima gigas)
A duplicated copy of id2b is an unusual sex-determining candidate gene on the Y chromosome of arapaima (Arapaima gigas). Mateus C. Adolfi, et al. Sci Rep. 2021;11:21544. PMC8566520, F6

Conceptual links between TGF-β signaling, id2 and known sex-determining genes. Ligands belonging to the TGF-β superfamily bind to their respective type 2 receptor, which in turn recruits the type 1 receptor activating the SMAD factors and leading to expression of id2. The Id2 protein interacts directly with E proteins therefore preventing their binding to DNA in the E Box sequence. Different components of the TGF-β signaling pathway recurrently became the sex-determining gene, where Id2b would be in a downstream position in the pathway. Created in BioRender.com.

Possible Homo sapiens genes, matched automatically to the figure's text: ID2, SMAD4, SMAD1, SMAD5, SMAD6, SMAD7, SMAD9, SMAD2, SMAD3, GARS1
